Proposed new mechanism for regulation of PI3K–Akt–FoxO pathway by Trim32
Trim32 reduces PI3K–Akt–FoxO signaling in muscle atrophy by promoting plakoglobin–PI3K dissociation. Shenhav Cohen, et al. J Cell Biol. 2014 Mar 3;204(5):747-758. PMC3941042, Figure 6

Proposed new mechanism for regulation of PI3K–Akt–FoxO pathway by Trim32. By promoting plakoglobin dissociation from PI3K–p85, Trim32 reduces PI3K–Akt–FoxO signaling in normal and atrophying muscle and regulates growth. In addition to its role in myofibril breakdown during fasting (), Trim32 also functions as a novel inhibitor of PI3K–Akt–FoxO signaling. Because Trim32 and plakoglobin are expressed in most tissues (; ), they probably serve similar roles in regulating the growth of other cells. This novel mechanism probably contributes to the insulin resistance during fasting and catabolic diseases (e.g., diabetes, sepsis), and perhaps to the myopathies and cardiomyopathies seen with Trim32 and plakoglobin mutations.
